Compound: (E)-Phenylacetaldoxime
KEGG compound C19714
Also called: (E)-Phenylacetaldehyde oxime

Properties:
- Formula: C8H9NO
- Exact mass: 135.0684
- Mol weight: 135.16

Reactions:
- L-Phenylalanine + 2 Oxygen + 2 [Reduced NADPH---hemoprotein reductase] <=> (E)-Phenylacetaldoxime + 2 [Oxidized NADPH---hemoprotein reductase] + CO2 + 3 H2O (R09578, EC 1.14.14.40)
- N,N-Dihydroxy-L-phenylalanine <=> (E)-Phenylacetaldoxime + CO2 + H2O (R09581, EC 1.14.14.40)
- (E)-Phenylacetaldoxime <=> (Z)-Phenylacetaldehyde oxime (R10041, EC 1.14.14.44)
- (E)-Phenylacetaldoxime + L-Cysteine + NADPH + Oxygen + H+ <=> S-(Phenylacetothiohydroximoyl)-L-cysteine + NADP+ + 2 H2O (R10670, EC 1.14.14.45, 1.14.-.-)
- (E)-Phenylacetaldoxime + [Reduced NADPH---hemoprotein reductase] + Oxygen <=> Mandelonitrile + [Oxidized NADPH---hemoprotein reductase] + 2 H2O (R11732, EC 1.14.14.44)
- (E)-Phenylacetaldoxime + [Reduced NADPH---hemoprotein reductase] + Glutathione + Oxygen <=> S-[(Z)-N-Hydroxy(phenyl)acetimidoyl]-L-glutathione + [Oxidized NADPH---hemoprotein reductase] + 2 H2O (R11737, EC 1.14.14.45)
- (E)-Phenylacetaldoxime + [Reduced NADPH---hemoprotein reductase] + Oxygen <=> 1-aci-Nitro-2-phenylethane + [Oxidized NADPH---hemoprotein reductase] + H2O (R11738, EC 1.14.14.45)

Pathways:
- Cyanoamino acid metabolism (map00460)
- Glucosinolate biosynthesis (map00966)
- Metabolic pathways (map01100)
- Biosynthesis of secondary metabolites (map01110)
- 2-Oxocarboxylic acid metabolism (map01210)

Cross-references:
- PubChem: 135626182
- KNApSAcK: C00007327
